CNTN2: pathway-derived functional interactions
Reactome functional interaction network. Organism: Homo sapiens.

- CNTN2 is functionally linked, without direction, to [same complex, shared input] L1CAM, NCAM1, NRCAM.